RNA SURVEILLANCE– AN EMERGING ROLE FOR RNA REGULATORY NETWORKS IN AGING
RNA SURVEILLANCE– AN EMERGING ROLE FOR RNA REGULATORY NETWORKS IN AGING. Monty Montano, et al. Ageing Res Rev. ;10(2):216-224. PMC2894286, Figure 2

a) RNA interference (RNAi) pathway and, b) RNA editing (RNAe) pathway.
